MNXR160932: Phospholipase A2 (18:0/18:3(9Z,12Z,15Z)) (phosphatidylcholine)

Reaction: 1-18:0-2-lysophosphatidylcholine + (9Z,12Z,15Z)-octadecatrienoate = Phosphatidylcholine(18:0/18:3(9Z,12Z,15Z)) + H2O
Not balanced or not checked.
Compounds:
- 1-18:0-2-lysophosphatidylcholine (MNXM1091651; biggM:1agpc180)
- (9Z,12Z,15Z)-octadecatrienoate (MNXM1108303; chebi:32387), C18H29O2, charge -1, SMILES CC/C=C\C/C=C\C/C=C\CCCCCCCC(=O)[O-]
- Phosphatidylcholine(18:0/18:3(9Z,12Z,15Z)) (MNXM1093753; biggM:pc180183n3)
- H2O (WATER; mnx:WATER), H2O, charge 0, SMILES [H]O[H]

The same reaction in each source database:
- BiGG PLA2PC_STC_ALNA_c (Phospholipase A2 (18:0/18:3(9Z,12Z,15Z)) (phosphatidylcholine)): H+ + Alpha-Linolenic acid, C18:3, n-3 + 1-18:0-2-lysophosphatidylcholine = H2O H2O + Phosphatidylcholine(18:0/18:3(9Z,12Z,15Z))
